Automatic matches of the figure's words to Homo sapiens gene names (unchecked): MTOR, SLC3A2, DEPTOR, RHEB, EIF4B, PTEN

Caption: Schematic diagram of the ‘mTOR signaling pathway’. Red represents upregulated differentially expressed genes.
Paper: MicroRNA and mRNA analysis of angiotensin II-induced renal artery endothelial cell dysfunction. Yao Liu, et al. Exp Ther Med. 2020 Jun;19(6):3723-3737. PMC7185074, F6
Pathway figure: ‘mTOR signaling pathway’
